OXTR: innate immunity interactions
Curated in InnateDB. Organism: Homo sapiens.

- OXTR interacts with GPRASP1 (physical association). pull down, PMID 15452121
- OXTR interacts with SNX1 (physical association). pull down, PMID 15452121